# MPL1
Organism: Arabidopsis thaliana

Receptors in cell-cell communication lists:
- GTR1: listed by PlantPhoneDB; from interactome2.0
- PIP1B: listed by PlantPhoneDB; from interactome2.0
- RGS1 (Regulator of G protein signaling 1): listed by PlantPhoneDB; from BIOGRID
- SFH12 (Phosphatidylinositol/phosphatidylcholine transfer protein SFH12): listed by PlantPhoneDB; from interactome2.0
- VAMP725 (Vesicle-associated membrane protein 725): listed by PlantPhoneDB; from interactome2.0